Relations of Homo sapiens UBL4A in Comparative Toxicogenomics Database, through Pathway Commons

UBL4A is affected by 17beta-estradiol [PMID 22574217]; Aflatoxin B2 alpha [PMID 30157460]; FR900359 [PMID 37730182]; N(alpha)-methyl-L-tryptophan [PMID 31054353]; Resveratrol [PMID 23557933]; Vitamin E [PMID 19244175]; aflatoxin B1 [PMID 30157460]; bathocuproine disulfonic acid [PMID 15477007]; benzo[a]pyrene [PMID 27901495, 30157460]; butan-1-ol [PMID 29432896]; butanal [PMID 26079696]; caffeine [PMID 35688186]; diazinon [PMID 22964155]; doxorubicin [PMID 29803840]; ivermectin [PMID 32959892]; leflunomide [PMID 28988120]; potassium chromate [PMID 22714537]; potassium dichromate [PMID 23718831]; progesterone [PMID 18037150]; pyrrolidine dithiocarbamate [PMID 15477007]; sodium arsenite [PMID 21457566, 34032870]; testosterone [PMID 33359661]; trichostatin A [PMID 28542535]; valproic acid [PMID 29154799].